triethyl-(beta-4-stilbenoxyethyl)ammonium
Mus musculus, Comparative Toxicogenomics Database, MeSH C118602

Interactions in context:
- [triethyl-(beta-4-stilbenoxyethyl)ammonium results in decreased activity of CHRNA7 protein] which results in decreased susceptibility to Nicotine (PMID 24380835)

Effects on cell and tissue processes:
- triethyl-(beta-4-stilbenoxyethyl)ammonium inhibits the reaction [Nicotine inhibits the reaction [[KNG1 protein modified form binds to and results in increased activity of BDKRB2 protein] which affects positive regulation of relaxation of smooth muscle]], in Trachea (PMID 24380835)
